Arginine and Proline Metabolism in Saccharomyces cerevisiae S288C
Subsystem of iND750, a genome-scale metabolic model of Saccharomyces cerevisiae S288C. It holds 38 reactions and 30 genes.

1. Adenosylmethionine decarboxylase, EC 4.1.1.50
   S-Adenosyl-L-methionine + H+ -> S-Adenosylmethioninamine + CO2  (cytosol)
   Genes: SPE2 [YOL052C]
   Rhea 15982, 15983; KEGG R00178; MetaNetX MNXR95455

2. Spermidine synthase, EC 2.5.1.16
   S-Adenosylmethioninamine + Putrescine -> 5-Methylthioadenosine + H+ + Spermidine  (cytosol)
   Genes: SPE3 [YPR069C]
   Rhea 12724, 12721; KEGG R01920; MetaNetX MNXR95860

3. Spermine synthase, EC 2.5.1.22, 2.5.1.16
   S-Adenosylmethioninamine + Spermidine -> 5-Methylthioadenosine + H+ + Spermine  (cytosol)
   Genes: SPE4 [YLR146C]
   Rhea 19976, 19973; KEGG R02869; MetaNetX MNXR96042

4. Deoxyhypusine synthase  cytosolicmitochondrial
   H2O [cytosol] + Ubiquinone 6 [mitochondria] + Spermidine [cytosol] -> 1 3 Diaminopropane [cytosol] + 4-Aminobutanal [cytosol] + Ubiquinol 6 [mitochondria]
   Genes: DYS1 [YHR068W]
   MetaNetX MNXR97829

5. Arginyl tRNA synthetase  mitochondrial, EC 6.1.1.19
   L-Arginine + ATP + TRNA(Arg) -> AMP + L-Arginyl-tRNA(Arg) + Diphosphate  (mitochondria)
   Genes: MSR1 [YHR091C]
   KEGG R03646; MetaNetX MNXR95950

6. GUANIDINOBUTANAMIDE-NH3-RXN, EC 3.5.1.4
   4 Guanidinobutanamide + H2O -> 4 Guanidinobutanoate + Ammonium  (cytosol)
   Genes: AMD2 [YDR242W] or HER2 [YMR293C]
   Rhea 34375, 34376; KEGG R03180; MetaNetX MNXR95812

7. Carbamoyl-phosphate synthase (glutamine-hydrolysing), EC 6.3.5.5
   2 ATP + L-Glutamine + H2O + Bicarbonate -> 2 ADP + Carbamoyl phosphate + L-Glutamate + 2 H+ + Phosphate  (cytosol)
   Genes: CPA1 [YOR303W] and CPA2 [YJR109C]
   Rhea 18635, 18633; KEGG R00575; MetaNetX MNXR96485

8. Ornithine carbamoyltransferase, EC 2.1.3.3
   Carbamoyl phosphate + Ornithine -> L-Citrulline + H+ + Phosphate  (cytosol)
   Genes: ARG3 [YJL088W]
   Rhea 19514, 19516; KEGG R01398; MetaNetX MNXR102137

9. Argininosuccinate synthase, EC 6.3.4.5
   L-Aspartate + ATP + L-Citrulline <-> AMP + N(omega)-(L-Arginino)succinate + H+ + Diphosphate  (cytosol)
   Genes: ARG1 [YOL058W]
   Rhea 10933, 10935; KEGG R01954; MetaNetX MNXR138060

10. Argininosuccinate lyase, EC 4.3.2.1
   N(omega)-(L-Arginino)succinate <-> L-Arginine + Fumarate  (cytosol)
   Genes: ARG4 [YHR018C]
   Rhea 24021, 24020; KEGG R01086; MetaNetX MNXR138059

11. Arginase, EC 3.5.3.1
   L-Arginine + H2O -> Ornithine + Urea  (cytosol)
   Genes: CAR1 [YPL111W]
   Rhea 20572, 20569; KEGG R00551; MetaNetX MNXR95945

12. Ornithine Decarboxylase, EC 4.1.1.17
   H+ + Ornithine -> CO2 + Putrescine  (cytosol)
   Genes: SPE1 [YKL184W]
   Rhea 22964, 22967; KEGG R00670; MetaNetX MNXR102209

13. Ornithine transaminase, EC 2.6.1.13
   2-Oxoglutarate + Ornithine -> L-Glutamate 5-semialdehyde + L-Glutamate  (cytosol)
   Genes: CAR2 [YLR438W]
   Rhea 25163, 25161; KEGG R00667; MetaNetX MNXR102220

14. L-glutamate 5-semialdehyde dehydratase (spontaneous)
   L-Glutamate 5-semialdehyde <-> 1-Pyrroline-5-carboxylate + H2O + H+  (cytosol)
   Rhea 28237, 28234; KEGG R03314; MetaNetX MNXR99897

15. Pyrroline-5-carboxylate reductase, EC 1.5.1.2
   1-Pyrroline-5-carboxylate + 2 H+ + Nicotinamide adenine dinucleotide phosphate - reduced -> Nicotinamide adenine dinucleotide phosphate + L-Proline  (cytosol)
   Genes: PRO3 [YER023W]
   Rhea 14111, 14112; KEGG R01251; MetaNetX MNXR102302

16. Prolyl-tRNA synthetase, EC 6.1.1.15
   ATP + L-Proline + TRNA(Pro) -> AMP + Diphosphate + L-Prolyl-tRNA(Pro)  (cytosol)
   Genes: AIM10 [YER087W] or YHR020W
   KEGG R03661; MetaNetX MNXR103208

17. Glutamate 5-kinase, EC 2.7.2.11
   ATP + L-Glutamate -> ADP + L-Glutamate 5-phosphate  (cytosol)
   Genes: PRO1 [YDR300C]
   Rhea 14878, 14880; KEGG R00239; MetaNetX MNXR100277

18. Glutamate-5-semialdehyde dehydrogenase, EC 1.2.1.41
   L-Glutamate 5-phosphate + H+ + Nicotinamide adenine dinucleotide phosphate - reduced -> L-Glutamate 5-semialdehyde + Nicotinamide adenine dinucleotide phosphate + Phosphate  (cytosol)
   Genes: PRO2 [YOR323C]
   Rhea 19541, 19543; KEGG R03313; MetaNetX MNXR99896

19. Glutamate 5 semialdehyde dehydrogenase, EC 1.2.1.41
   L-Glutamate 5-phosphate + H+ + Nicotinamide adenine dinucleotide - reduced -> L-Glutamate 5-semialdehyde + Nicotinamide adenine dinucleotide + Phosphate  (cytosol)
   Genes: PRO2 [YOR323C]
   MetaNetX MNXR99898

20. Arginyl-tRNA synthetase, EC 6.1.1.19
   L-Arginine + ATP + TRNA(Arg) -> AMP + L-Arginyl-tRNA(Arg) + Diphosphate  (cytosol)
   Genes: YDR341C
   KEGG R03646; MetaNetX MNXR95950

21. CBPSn, EC 6.3.5.5
   2 ATP + L-Glutamine + H2O + Bicarbonate -> 2 ADP + Carbamoyl phosphate + L-Glutamate + 2 H+ + Phosphate  (nucleus)
   Genes: URA2 [YJL130C]
   Rhea 18635, 18633; KEGG R00575; MetaNetX MNXR96485

22. L erythro 4 Hydroxyglutamate2 oxoglutarate aminotransferase, EC 2.6.1.23
   2-Oxoglutarate + L erythro 4 Hydroxyglutamate -> 4 Hydroxy 2 oxoglutarate + L-Glutamate  (cytosol)
   Genes: AAT2 [YLR027C]
   MetaNetX MNXR97908

23. L erythro 4 Hydroxyglutamate2 oxoglutarate aminotransferase  peroxisomal, EC 2.6.1.23
   2-Oxoglutarate + L erythro 4 Hydroxyglutamate -> 4 Hydroxy 2 oxoglutarate + L-Glutamate  (peroxisome/glyoxysome)
   Genes: AAT2 [YLR027C]
   MetaNetX MNXR97908

24. L glutamate 5 semialdehyde dehydratase  reversible  mitochondrial
   L-Glutamate 5-semialdehyde <-> 1-Pyrroline-5-carboxylate + H2O + H+  (mitochondria)
   Rhea 28237, 28234; KEGG R03314; MetaNetX MNXR99897

25. L hydroxyproline reductase  NAD, EC 1.5.1.2, 1.5.1.12
   L 1 Pyrroline 3 hydroxy 5 carboxylate + 2 H+ + Nicotinamide adenine dinucleotide - reduced -> Trans 4 Hydroxy L proline + Nicotinamide adenine dinucleotide  (cytosol)
   Genes: PRO3 [YER023W]
   KEGG R03291; MetaNetX MNXR100698

26. L hydroxyproline reductase  NADP, EC 1.5.1.2, 1.5.1.12
   L 1 Pyrroline 3 hydroxy 5 carboxylate + 2 H+ + Nicotinamide adenine dinucleotide phosphate - reduced -> Trans 4 Hydroxy L proline + Nicotinamide adenine dinucleotide phosphate  (cytosol)
   Genes: PRO3 [YER023W]
   KEGG R03293; MetaNetX MNXR100699

27. L hydroxyproline dehydrogenase  NAD   mitochondrial, EC 1.5.1.2, 1.5.1.12
   Trans 4 Hydroxy L proline + Nicotinamide adenine dinucleotide -> L 1 Pyrroline 3 hydroxy 5 carboxylate + 2 H+ + Nicotinamide adenine dinucleotide - reduced  (mitochondria)
   Genes: PUT2 [YHR037W]
   KEGG R03291; MetaNetX MNXR100698

28. L 1 pyrroline 3 hydroxy 5 carboxylate dehydrogenase, EC 1.5.1.12, 1.2.1.88
   L 1 Pyrroline 3 hydroxy 5 carboxylate + 2 H2O + Nicotinamide adenine dinucleotide -> L erythro 4 Hydroxyglutamate + H+ + Nicotinamide adenine dinucleotide - reduced  (mitochondria)
   Genes: PUT2 [YHR037W]
   Rhea 31155, 31158; KEGG R04444; MetaNetX MNXR102616

29. L 4 hydroxyglutamate semialdehyde dehydrogenase  mitochondrial, EC 1.2.1.88
   L 4 Hydroxyglutamate semialdehyde + H2O + Nicotinamide adenine dinucleotide <-> L erythro 4 Hydroxyglutamate + 2 H+ + Nicotinamide adenine dinucleotide - reduced  (mitochondria)
   Genes: PUT2 [YHR037W]
   Rhea 31246, 31244; KEGG R05051; MetaNetX MNXR95015

30. L erythro 4 Hydroxyglutamate2 oxoglutarate aminotransferase  mitochondrial, EC 2.6.1.23
   2-Oxoglutarate + L erythro 4 Hydroxyglutamate -> 4 Hydroxy 2 oxoglutarate + L-Glutamate  (mitochondria)
   Genes: AAT1 [YKL106W]
   MetaNetX MNXR97908

31. N acteylglutamate synthase  mitochondrial, EC 2.3.1.1
   Acetyl-CoA + L-Glutamate -> N-Acetyl-L-glutamate + Coenzyme A + H+  (mitochondria)
   Genes: ARG7 [YMR062C] or ARG2 [YJL071W]
   Rhea 24295, 24292; KEGG R00259; MetaNetX MNXR95259

32. Acetylglutamate kinase  mitochondrial, EC 2.7.2.8
   N-Acetyl-L-glutamate + ATP -> N-Acetyl-L-glutamyl 5-phosphate + ADP  (mitochondria)
   Genes: ARG56 [YER069W]
   Rhea 14632, 14631; KEGG R02649; MetaNetX MNXR95256

33. N acetyl g glutamyl phosphate reductase  irreversible  mitochondrial, EC 1.2.1.38
   N-Acetyl-L-glutamyl 5-phosphate + H+ + Nicotinamide adenine dinucleotide phosphate - reduced -> N-Acetyl-L-glutamate 5-semialdehyde + Nicotinamide adenine dinucleotide phosphate + Phosphate  (mitochondria)
   Genes: ARG56 [YER069W]
   Rhea 21590, 21591; KEGG R03443; MetaNetX MNXR95530

34. Acteylornithine transaminase  irreversible  mitochondrial, EC 2.6.1.11
   N-Acetyl-L-glutamate 5-semialdehyde + L-Glutamate -> N2-Acetyl-L-ornithine + 2-Oxoglutarate  (mitochondria)
   Genes: ARG8 [YOL140W]
   Rhea 18051, 18050; KEGG R02283; MetaNetX MNXR95388

35. Ornithine transacetylase  irreversible  mitochondrial, EC 2.3.1.35
   N2-Acetyl-L-ornithine + L-Glutamate -> N-Acetyl-L-glutamate + Ornithine  (mitochondria)
   Genes: ARG7 [YMR062C]
   Rhea 15349, 15350; KEGG R02282; MetaNetX MNXR102221

36. L 1 Pyrroline 3 hydroxy 5 carboxylate spontaneous conversion to L 4 Hydroxyglutamate semialdehyde  mitochondrial
   L 1 Pyrroline 3 hydroxy 5 carboxylate + H2O + H+ <-> L 4 Hydroxyglutamate semialdehyde  (mitochondria)
   KEGG R04443; MetaNetX MNXR102617

37. L hydroxyproline dehydrogenase  NADP   mitochondrial, EC 1.5.1.2, 1.5.1.12
   Trans 4 Hydroxy L proline + Nicotinamide adenine dinucleotide phosphate -> L 1 Pyrroline 3 hydroxy 5 carboxylate + 2 H+ + Nicotinamide adenine dinucleotide phosphate - reduced  (mitochondria)
   Genes: PUT2 [YHR037W]
   KEGG R03293; MetaNetX MNXR100699

38. Proline oxidase  NAD   mitochondrial, EC 1.5.1.2, 1.5.99.8
   Nicotinamide adenine dinucleotide + L-Proline -> 1-Pyrroline-5-carboxylate + 2 H+ + Nicotinamide adenine dinucleotide - reduced  (mitochondria)
   Genes: PUT1 [YLR142W]
   Rhea 14106, 14105; KEGG R01248; MetaNetX MNXR102303

Genes: ARG56, ARG7, ARG2, ARG8, SPE2, CAR1, ARG4, ARG1, YDR341C, MSR1, PUT2, ARG3, SPE1, CAR2, PRO3, SPE3, SPE4, AMD2, HER2, CPA1, CPA2, URA2, DYS1, AAT2, AAT1, PRO2, PRO1, PUT1, AIM10, YHR020W